MNXR97969: Ethanolamine kinase

Reaction: phosphoethanolamine (MNXM187) + H(+) (MNXM1) + ADP (MNXM40333) = ethanolamine (MNXM218) + ATP (MNXM3)
Mass and charge balanced.
Compounds:
- phosphoethanolamine (MNXM187; chebi:58190), C2H7NO4P, charge -1, SMILES [NH3+]CCOP(=O)([O-])[O-]
- H(+) (MNXM1; mnx:PROTON), H, charge 1, SMILES [H+]
- ADP (MNXM40333; chebi:456216), C10H12N5O10P2, charge -3, SMILES NC1=NC=NC2=C1N=CN2[C@@H]1O[C@H](COP(=O)([O-])OP(=O)([O-])[O-])[C@@H](O)[C@H]1O
- ethanolamine (MNXM218; chebi:57603), C2H8NO, charge 1, SMILES [NH3+]CCO
- ATP (MNXM3; chebi:30616), C10H12N5O13P3, charge -4, SMILES NC1=NC=NC2=C1N=CN2[C@@H]1O[C@H](COP(=O)([O-])OP(=O)([O-])OP(=O)([O-])[O-])[C@@H](O)[C@H]1O
EC numbers: 2.7.1.82 (ethanolamine kinase)

The same reaction in each source database:
- BiGG ETAK (Ethanolamine kinase): ADP C10H12N5O10P2 + H+ + Ethanolamine phosphate C2H7NO4P = ATP C10H12N5O13P3 + Ethanolamine
- BiGG ETHAK (Ethanolamine kinase): ADP C10H12N5O10P2 + H+ + Ethanolamine phosphate C2H7NO4P = ATP C10H12N5O13P3 + Ethanolamine
- KEGG R01468 (ATP:ethanolamine O-phosphotransferase): ATP + Ethanolamine <=> ADP + Ethanolamine phosphate
- MetaCyc ETHANOLAMINE-KINASE-RXN: ethanolamine + ATP => H+ + O-phosphoethanolamine + ADP
- Rhea 13069: ethanolamine + ATP = phosphoethanolamine + ADP + H(+)
- SABIO-RK 1644: ATP + Ethanolamine = ADP + Ethanolamine phosphate
- ModelSEED rxn01071 (ATP:ethanolamine O-phosphotransferase; Ethanolamine kinase; R01468; ethanolamine kinase; ethanolamine kinase (phosphorylating); ethanolamine phosphokinase): ATP + Aminoethanol = ADP + H+ + Phosphoethanolamine
- ModelSEED rxn32358 (Ethanolamine kinase; ATP:ethanolamine O-phosphotransferase; ethanolamine kinase; ethanolamine kinase (phosphorylating); ethanolamine phosphokinase; rxn281_r): ATP + Aminoethanol = ADP + H+ + Phosphoethanolamine
- ModelSEED rxn38094 (ETHANOLAMINE-KINASE-RXN.n; ATP:ethanolamine O-phosphotransferase; Ethanolamine kinase; ethanolamine kinase; ethanolamine kinase (phosphorylating); ethanolamine phosphokinase): ATP + Aminoethanol = ADP + H+ + Phosphoethanolamine
- VMH ETHAK: ATP + Ethanolamine => h + ADP + O-phosphonatoethanaminium(1-)
